Organism: Homo sapiens
Source: DIANA-TarBase

Experimentally supported targets (146):
- OGT (O-linked N-acetylglucosamine (GlcNAc) transferase)
- DYNC1H1 (dynein cytoplasmic 1 heavy chain 1)
- PPP1R15B (protein phosphatase 1 regulatory subunit 15B)
- H1-0 (H1.0 linker histone)
- UBN2 (ubinuclein 2)
- RAB1A (RAB1A, member RAS oncogene family)
- TP53BP1 (tumor protein p53 binding protein 1)
- SERPINE1 (serpin family E member 1)
- CEMIP (cell migration inducing hyaluronidase 1)
- ATP2B4 (ATPase plasma membrane Ca2+ transporting 4)
- ROBO1 (roundabout guidance receptor 1)
- SSR1 (signal sequence receptor subunit 1)
- CDK6 (cyclin dependent kinase 6)
- SQSTM1 (sequestosome 1)
- PRPSAP2 (phosphoribosyl pyrophosphate synthetase associated protein 2)
- RNPS1 (RNA binding protein with serine rich domain 1)
- HBP1 (HMG-box transcription factor 1)
- NR3C1 (nuclear receptor subfamily 3 group C member 1)
- GFM1 (G elongation factor mitochondrial 1)
- TRA2B (transformer 2 beta homolog)
- ASH1L (ASH1 like histone lysine methyltransferase)
- CNIH1 (cornichon family member 1)
- ING3 (inhibitor of growth family member 3)
- FMN1 (formin 1)
- SCAMP2 (secretory carrier membrane protein 2)
- PLIN3 (perilipin 3)
- HMGA1 (high mobility group AT-hook 1)
- SDAD1 (SDA1 domain containing 1)
- CRKL (CRK like proto-oncogene, adaptor protein)
- SH3PXD2A (SH3 and PX domains 2A)
- ABI3BP (ABI family member 3 binding protein)
- BCL2 (BCL2 apoptosis regulator)
- WARS1 (tryptophanyl-tRNA synthetase 1)
- RIF1 (replication timing regulatory factor 1)
- RO60 (Ro60, Y RNA binding protein)
- GRB2 (growth factor receptor bound protein 2)
- FCSK (fucose kinase)
- IFNAR1 (interferon alpha and beta receptor subunit 1)
- TSLIG2 (tRNA splicing ligase complex subunit 2)
- CAPN2 (calpain 2)
- KIZ (kizuna centrosomal protein)
- RPN2 (ribophorin II)
- ANKRD52 (ankyrin repeat domain 52)
- DNM2 (dynamin 2)
- RIT1 (Ras like without CAAX 1)
- COL3A1 (collagen type III alpha 1 chain)
- HECA (HECA ribonucleoprotein granule regulator)
- PPP2R1A (protein phosphatase 2 scaffold subunit Aalpha)
- TNFRSF21 (TNF receptor superfamily member 21)
- CYB5R3 (cytochrome b5 reductase 3)
- B4GALNT3 (beta-1,4-N-acetyl-galactosaminyltransferase 3)
- RPS7 (ribosomal protein S7)
- DIPK2A (divergent protein kinase domain 2A)
- SMARCA2 (SWI/SNF related BAF chromatin remodeling complex subunit ATPase 2)
- GFOD1 (Gfo/Idh/MocA-like oxidoreductase domain containing 1)
- COX8A (cytochrome c oxidase subunit 8A)
- RUFY1 (RUN and FYVE domain containing 1)
- OTULIN (OTU deubiquitinase with linear linkage specificity)
- SLC71A1 (solute carrier family 71 member 1)
- H2AC8 (H2A clustered histone 8)
- CBLL1 (Cbl proto-oncogene like 1)
- PRR14L (proline rich 14 like)
- TNFRSF12A (TNF receptor superfamily member 12A)
- KLF5 (KLF transcription factor 5)
- ATRNL1 (attractin like 1)
- PCF11 (PCF11 cleavage and polyadenylation factor subunit)
- SECISBP2L (SECIS binding protein 2 like)
- G3BP2 (G3BP stress granule assembly factor 2)
- EEF2 (eukaryotic translation elongation factor 2)
- DCBLD2 (discoidin, CUB and LCCL domain containing 2)
- S100A16 (S100 calcium binding protein A16)
- FBXW7 (F-box and WD repeat domain containing 7)
- RAB3B (RAB3B, member RAS oncogene family)
- JADE3 (jade family PHD finger 3)
- AFG2A (AAA ATPase AFG2A)
- YAP1 (Yes1 associated transcriptional regulator)
- TIMP2 (TIMP metallopeptidase inhibitor 2)
- BCL2L11 (BCL2 like 11)
- IL6ST (interleukin 6 cytokine family signal transducer)
- NCOA3 (nuclear receptor coactivator 3)
- STARD4 (StAR related lipid transfer domain containing 4)
- PTEN (phosphatase and tensin homolog)
- IGF1R (insulin like growth factor 1 receptor)
- ADNP2 (ADNP homeobox 2)
- ECH1 (enoyl-CoA hydratase 1)
- C2orf72 (chromosome 2 open reading frame 72)
- CAND1 (cullin associated and neddylation dissociated 1)
- CYFIP1 (cytoplasmic FMR1 interacting protein 1)
- AHNAK (AHNAK nucleoprotein)
- TECR (trans-2,3-enoyl-CoA reductase)
- PRXL2C (peroxiredoxin like 2C)
- GFPT1 (glutamine--fructose-6-phosphate transaminase 1)
- ZFP36L2 (ZFP36 like 2 zinc finger CCCH-type)
- PRRC2A (proline rich coiled-coil 2A)
- CCNI2 (cyclin I family member 2)
- CCDC88C (coiled-coil and HOOK domain protein 88C)
- PIKFYVE (phosphoinositide kinase, FYVE-type zinc finger containing)
- ZNF329 (zinc finger protein 329)
- RAD21 (RAD21 cohesin complex component)
- SLC20A1 (solute carrier family 20 member 1)
- PLEKHA3 (pleckstrin homology domain containing A3)
- PPP2R5E (protein phosphatase 2 regulatory subunit B'epsilon)
- HIVEP1 (HIVEP zinc finger 1)
- KSR1 (kinase suppressor of ras 1)
- OAZ1 (ornithine decarboxylase antizyme 1)
- AHCY (adenosylhomocysteinase)
- GAPVD1 (GTPase activating protein and VPS9 domains 1)
- ARHGEF12 (Rho guanine nucleotide exchange factor 12)
- MRPL3 (mitochondrial ribosomal protein L3)
- TMX3 (thioredoxin related transmembrane protein 3)
- GOLGA8B (golgin A8 family member B)
- DEPDC5 (DEP domain containing 5, GATOR1 subcomplex subunit)
- RUBCN (rubicon autophagy regulator)
- PURB (purine rich element binding protein B)
- IPO9 (importin 9)
- APLP2 (amyloid beta precursor like protein 2)
- FOXQ1 (forkhead box Q1)
- SLC25A2 (solute carrier family 25 member 2)
- APMAP (adipocyte plasma membrane associated protein)
- RPL37A (ribosomal protein L37a)
- DST (dystonin)
- ZC3H11A (zinc finger CCCH-type containing 11A)
- GLS (glutaminase)
- PPRC1 (PPARG related coactivator 1)
- REPIN1 (replication initiator 1)
- PTPN1 (protein tyrosine phosphatase non-receptor type 1)
- FYN (FYN proto-oncogene, Src family tyrosine kinase)
- DHFR2 (dihydrofolate reductase 2)
- MSI2 (musashi RNA binding protein 2)
- RBMS1 (RNA binding motif single stranded interacting protein 1)
- RAPGEF5 (Rap guanine nucleotide exchange factor 5)
- ZFYVE9 (zinc finger FYVE-type containing 9)
- MAPK1 (mitogen-activated protein kinase 1)
- LPP (LIM domain containing preferred translocation partner in lipoma)
- CNOT1 (CCR4-NOT transcription complex subunit 1)
- AFF4 (ALF transcription elongation factor 4)
- GALNT10 (polypeptide N-acetylgalactosaminyltransferase 10)
- DNAJC1 (DnaJ heat shock protein family (Hsp40) member C1)
- RPS10-NUDT3 (RPS10-NUDT3 readthrough)
- ACBD3 (acyl-CoA binding domain containing 3)
- SSH2 (slingshot protein phosphatase 2)
- TSG101 (tumor susceptibility 101)
- NAV1 (neuron navigator 1)
- RBM26 (RNA binding motif protein 26)
- TVP23B (trans-golgi network vesicle protein 23 homolog B)
- OXSR1 (oxidative stress responsive kinase 1)

microRNA: hsa-miR-378a-3p
